ABCG1 (Homo sapiens): relations recorded in Comparative Toxicogenomics Database
Gene-to-gene relations here were derived automatically, often by joining two papers through a shared chemical. They need not mean that one gene acts on the other.

ABCG1 catalyses a step that follows the step catalysed by AGER [PMID 20372816]; AHR [PMID 20372816, 22234961]; CETP [PMID 20372816]; CYP1A1 [PMID 20372816, 22234961]; CYP27A1 [PMID 12531903, 20372816]; CYP7A1 [PMID 20372816, 30709899]; DHCR24 [PMID 20372816, 23042211]; DHCR7 [PMID 15896653, 16446309, 20372816]; FDFT1 [PMID 17483544, 20372816]; HMGCR [PMID 20372816, 23063590]; IRS1 [PMID 10591678, 20372816]; LDLR [PMID 12477733, 20372816]; MVK [PMID 12477733, 20372816, 24073415]; PON1 [PMID 12615663, 20372816]; PPARG [PMID 12044893, 16946405, 20372816]; SREBF2 [PMID 16946405, 20372816, 33677747]; UBE2I [PMID 20372816, 33677747]; VDR [PMID 20372816, 25498546].
ABCG1 catalyses a step that precedes the step catalysed by ABCA1 [PMID 15983222, 20372816, 20655299, 22022523]; ABCG5 [PMID 15696852, 20372816]; ABCG8 [PMID 15696852, 20372816]; APOA1 [PMID 19797938, 20372816, 23041272, 25204422]; CAV3 [PMID 19221014, 20372816]; FGF19 [PMID 20372816, 30996006]; LDLR [PMID 16477808, 20372816]; MIR125A [PMID 20372816, 33952798]; MSR1 [PMID 20372816]; PON1 [PMID 16229851, 16331452, 20372816].
ABCG1 has its expression controlled by CGA [PMID 29366778]; IGF1 [PMID 31226463]; PPARA [PMID 19710929]; PPARG [PMID 22124178, 23041272]; TGFB1 [PMID 30165855].
ABCG1 is affected by (-)-epigallocatechin 3-gallate [PMID 16084531, 32512070]; (24S)-24-hydroxycholesterol [PMID 9034316, 10639163, 11072082, 11162488, 11500512, 15210959 and 10 more]; 17beta-estradiol [PMID 19167446, 20660070, 30165855, 32145629]; 2,2',4,4'-Tetrabromodiphenyl ether [PMID 35575305]; 22-Hydroxycholesterol [PMID 16730733]; 27-Hydroxycholesterol [PMID 17088262]; 5-aza-2'-deoxycytidine [PMID 23300844]; 8-Br-cAMP [PMID 22079614]; 9-cis-retinoic acid [PMID 16024918, 16730733]; Aflatoxin B2 alpha [PMID 30157460]; CGP 52608 [PMID 28238834]; Copper [PMID 24690739]; Delta(9)-tetrahydrocannabinol [PMID 29691375]; Eicosapentaenoic Acid [PMID 16730733]; Enterolactone [PMID 19167446]; GW 3965 [PMID 15633131, 17449538, 30036686, 31011801]; Mercury [PMID 16823088]; N-acetyl-L-cysteine [PMID 16084531]; Nicotine [PMID 30036686]; Resveratrol [PMID 16901463, 19167446, 20372816, 23041272, 23770099]; Rosiglitazone [PMID 22240665, 35575305]; Vincristine [PMID 19944135]; Zinc deficiency [PMID 22171008]; afimoxifene [PMID 21233418]; aflatoxin B1 [PMID 27153756, 30157460].
ABCG1 is affected by all-trans-retinoic acid [PMID 21934132, 23724009]; amphotericin B [PMID 28534445]; arachidonic acid [PMID 16730733]; beauvericin [PMID 31100301]; benzo[a]pyrene [PMID 27901495, 30157460, 32234424]; benzo[e]pyrene [PMID 30157460]; bisphenol A [PMID 31601247]; cadmium atom [PMID 35301059]; chloroacetaldehyde [PMID 25596134]; cidofovir anhydrous [PMID 25596134]; cisplatin [PMID 23300844, 25596134]; clodronic acid [PMID 25596134]; clothianidin [PMID 29044138]; clozapine [PMID 17346280]; coumestrol [PMID 19167446]; curcumin [PMID 16713233, 21594647]; cyclosporin A [PMID 20106945, 25596134, 32253466]; cypermethrin [PMID 25424538]; diazinon [PMID 24356939]; dibutyl phthalate [PMID 32417575]; dioxygen [PMID 25596134]; disulfiram [PMID 24690739]; diuron [PMID 35967413]; enniatin [PMID 31100301]; entinostat [PMID 26272509].
ABCG1 is affected by estrogen [PMID 21233418]; ethanol [PMID 31226463]; hexachlorocyclohexane [PMID 24356939]; hexadecanoic acid [PMID 16730733]; ibuprofen [PMID 25596134]; ifosfamide [PMID 25596134]; linoleic acid [PMID 16730733]; methapyrilene [PMID 30157460]; nickel atom [PMID 12540486, 24768652, 25583101]; nickel dichloride [PMID 17312168]; obeticholic acid [PMID 27939613]; ochratoxin A [PMID 24356939]; octadecanoic acid [PMID 16730733]; oleic acid [PMID 16730733]; ozone [PMID 27703007]; paracetamol [PMID 29067470, 33387578]; perfluorooctane-1-sulfonic acid [PMID 18692542, 32253466]; perfluorooctanoic acid [PMID 16221955, 25868421, 32253466]; pirinixic acid [PMID 19710929]; progesterone [PMID 18070364, 20660070, 20726854, 21540246]; raloxifene hydrochloride [PMID 14699072]; rifampicin [PMID 12040753, 17088262]; rosuvastatin calcium [PMID 18192897]; silicon dioxide [PMID 25351596, 25895662]; simvastatin [PMID 19383813, 22120639].
ABCG1 is affected by succimer [PMID 26378955]; sunitinib [PMID 31533062]; tamoxifen [PMID 27358406]; tebuconazole [PMID 30458266]; telmisartan [PMID 22124178]; triadimefon [PMID 26705709]; tributylstannane [PMID 23824090, 24356939]; trichostatin A [PMID 26705709]; triclosan [PMID 30510588]; triphenyl phosphate [PMID 31724879]; valproic acid [PMID 17963808, 19101580, 20371285, 21427059, 23179753, 25979313 and 3 more]; vecuronium bromide [PMID 30036686].
ABCG1 is in a complex with RORA.